Pathway figure: Role of TRP channels in the vascular system
Paper: Role of TRP channels in the cardiovascular system. Zhichao Yue, et al. Am J Physiol Heart Circ Physiol. 2015 Feb 1;308(3):H157-H182. PMC4312948, F7
Automatic matches of the figure's words to Homo sapiens gene names (unchecked): TRPV4, TRPV1, TRPC1, TRPA1, TRPM2, TRPM4, CA1, TRPM7, TRPC6, TRPC7, TRPC3

Caption: Role of TRP channels in the vascular system. A: TRP channels expressed in endothelial cells (ECs) and smooth muscle cells (SMCs) are involved in various functions of ECs and SMCs, including vasorelaxation, vasoconstriction, endothelial permeability, myogenic tone regulation, and SMC proliferation. B: schematic diagram illustrating endothelium-dependent vasorelaxation, and agonists as well as stretch/pressure-induced vasoconstriction. Activation of TRPV4 or other TRP channels in ECs by shear stress induces vasorelaxation through at least 2 pathways: 1) Ca2+ entry-mediated by TRPV4 activates SKCa and IKCa, leading to hyperpolarization of ECs and relaxation of SMCs through myoendothelial coupling (gap junctions); 2) Ca2+ influx via TRP channels in ECs enhances the synthesis and release of vasodilator factors such as nitric oxide (NO), which can inhibit voltage-gated Ca2+ channels (VGCC) and TRPC6 via cGMP-dependent pathway to induce relaxation. In SMCs, TRPV4 activation by EETs or other agonists triggers SR Ca2+ release and activation of BKCa, leading to hyperpolarization and vasorelaxation. Activation of TRPC channels such as TRPC6 or TRPC3 in SMCs via Gq-linked GPCRs stimulation by agonists (ANG II, ET-1, or PE) causes depolarization, and subsequent activation of VGCC leading to vasoconstriction. Moreover, stretch or pressure-induced activation of TRP channels, such as TRPM4 and TRPP2, can also depolarize SMCs, resulting in vasoconstriction.
